Caption: Biosynthetic pathway leading to multiple Amaryllidaceae alkaloids.
Paper: Galantamine Quantity and Alkaloid Profile in the Bulbs of Narcissus tazetta and daffodil cultivars (Amaryllidaceae) Grown in Israel. Dana Atrahimovich, et al. Metabolites. 2021 Mar;11(3):185. PMC8004262, F1
Pathway figure: Biosynthetic pathway leading to multiple Amaryllidaceae alkaloids
